Caption: Summary of PPARγ transcriptional mechanisms. In the transactivation pathway (top), unliganded PPARγ (green) and RXR (red) complex with co-repressors (CoR; blue) on the PPRE of a PPARγ target gene. This leads to active repression in the absence of PPARγ ligands. The level of repression and thus the level of basal transcription will depend on the cycling of co-repressors on and off the chromatin. Addition of endogenous or exogenous ligands induces a change in the complex that dismisses the co-repressors and recruits a complex of co-activators (CoA; green), leading to an increase in transcription of the target gene. This complex has many components, including enzymes that modify histones and mediators linking the PPARγ complex with the transcriptional machinery. In the transrepression pathway (bottom), an inflammatory stimulus activates the transcription of pro-inflammatory genes via NF-κB, AP1, and other pathways through an association of these factors with their cognate response element (inflammatory response element (IRE)). PPARγ ligands exert their anti-inflammatory action by association of liganded PPARγ with an “inhibitory complex” (IC; red), which decreases expression of the pro-inflammatory genes. Apparently, this does not require a PPRE or partnership with RXR. Components of the complex include post-translationally modified PPARγ, SUMO (small ubiquitin-like modifier)-protein ligases, ubiquitin-conjugating enzymes, and proteins that link these with co-repressors targeting AP1 and/or NF-κB. A comprehensive review of this pathway has been published recently (). FA, fatty acid; 15d-PGJ2, 15-deoxy-Δ12,14-prostaglandin J2.
Paper: Does Peroxisome Proliferator-activated Receptor-γ (PPARγ) Protect from Hypertension Directly through Effects in the Vasculature?. Pimonrat Ketsawatsomkron, et al. J Biol Chem. 2010 Mar 26;285(13):9311-9316. PMC2843178, FIGURE 1
Pathway figure: Summary of PPARG transcriptional mechanisms
